6-sulfo-alpha-D-quinovose (cpd38321) in ModelSEED biochemistry

formula C6H11O8S, charge -1; SMILES O=S(=O)([O-])C[C@H]1O[C@H](O)[C@H](O)[C@@H](O)[C@@H]1O; InChIKey QFBWOLBPVQLZEH-DVKNGEFBSA-M

Synonyms: 6-deoxy-6-alpha-D-sulfoglucose; 6-deoxy-6-sulfo-alpha-D-glucopyranose; 6-deoxy-6-sulfonato-alpha-D-glucopyranose; 6-sulfo-alpha-quinovose(1-); 6-sulfonato-alpha-quinovose; alpha-D-sulphoquinovose; alpha-sulfoquinovose

MetaCyc CPD-21685; ChEBI 142956

Formed in:
- H2O + SQDG <=> 6-sulfo-alpha-D-quinovose + a 1,2-diacyl-sn-glycerol (rxn52808)
- H2O + SULFOQUINOVOSYLDIACYLGLYCEROL <=> 1,2-Diacyl-sn-glycerol + 6-sulfo-alpha-D-quinovose (rxn57709)
- H2O [inside] + ATP [inside] + 6-sulfo-alpha-D-quinovose [outside] => ADP [inside] + Phosphate [inside] + H+ [inside] + 6-sulfo-alpha-D-quinovose [inside] (rxn58460)
- H2O + 1-(6-sulfo-alpha-D-quinovosyl)glycerol <=> Glycerol + 6-sulfo-alpha-D-quinovose (rxn59470)
Consumed in:
- 6-sulfo-alpha-D-quinovose <=> 6-sulfo-beta-D-quinovose (rxn54630)